type III pantothenate kinase
KEGG ortholog K03525
Symbol: coaX
EC: 2.7.1.33

## Reactions catalysed
  ATP + Pantetheine <=> ADP + Pantetheine 4'-phosphate (R02971)
  ATP + Pantothenate <=> ADP + D-4'-Phosphopantothenate (R03018)
  ATP + N-((R)-Pantothenoyl)-L-cysteine <=> ADP + (R)-4'-Phosphopantothenoyl-L-cysteine (R04391)

## Pathways
  Pantothenate and CoA biosynthesis (map00770)
  Metabolic pathways (map01100)
  Biosynthesis of cofactors (map01240)

## Modules
  Coenzyme A biosynthesis, pantothenate => CoA (M00120)

## Functional classification
  Enzymes > 2. Transferases > 2.7  Transferring phosphorus-containing groups > 2.7.1  Phosphotransferases with an alcohol group as acceptor > 2.7.1.33  pantothenate kinase

## Genes in model organisms
  Bacillus subtilis subsp. subtilis 168: coaX
  Mycobacterium tuberculosis H37Rv: Rv3600c
  Pseudomonas aeruginosa PAO1: PA4279
  Synechocystis sp. PCC 6803: slr0812

## Cross-references
  COG: COG1521

## References
  Brand LA and Strauss E. Characterization of a new pantothenate kinase isoform from Helicobacter pylori. J Biol Chem 280:20185-8 (2005) doi:10.1074/jbc.C500044200
